Influence of the iron uptake system on both nematodes and the associated microbiome is a topic of considerable interest and importance in the field of biological research
Behavioral Cooperation or Conflict of Human Intestinal Roundworms and Microbiomes: A Bio-Activity Perspective. Meisam Khazaei, et al. Cells. 2025 Apr;14(7). PMC11988915, F3

The influence of the iron uptake system on both nematodes and the associated microbiome is a topic of considerable interest and importance in the field of biological research. This system plays a crucial role in the interactions between these microscopic organisms and their surrounding microbial communities, ultimately affecting their growth and development. Bottom figure: The pathways for Hem and ferrous iron absorption operate independently but are closely regulated together. Elevated intracellular iron causes the Holo Fur complex to bind to iron uptake gene regulators, effectively silencing their expression (1). If the iron concentration inside cells is low, Holo Fur liberates Fe2+ iron, resulting in the formation of Apo Fur (2). When Apo Fur can’t bind to regulatory sites, it leaves them available, which in turn supports the expression of genes that are crucial for iron uptake (3, 4). To capture ferric iron, bacteria create and secrete siderophores, which are specialized compounds that chelate iron, into the extracellular space (5). The receptors located in the outer membrane, which depend on TonB, recognize the Fe3+-siderophore complex, resulting in a shift in the configuration of the channel’s plug domain to enable its internalization (6). The TonB system is energized by ExbB and ExbD through an electrochemical charge gradient along the cytoplasmic membrane, allowing the Fe3+ -siderophore complex to be discharged into the periplasm (7). Additionally, binding proteins located in the periplasm facilitate the transfer of the complex to the corresponding ABC transporter, which then moves it into the cytoplasm (8). Below figure: The nematode C. elegans faces threats from various pathogens, especially P. aeruginosa, while maintaining essential immune responses such as the p38 MAPK pathway (1). C. elegans’ adaptation to food and pathogens can result in compromises (2), such as diminished reproductive output, accelerated growth, immune system engagement, and depletion of body lipids. Various pathogens attack specific cellular mechanisms and organelles in the host, especially those rich in iron like mitochondria. Acting as the energy factories of cells, mitochondria are key contributors to the generation of reactive oxygen species (ROS) (3). ROS play a role in signaling at physiological levels, but when present in excess, they can damage biomolecules and disturb iron balance (4). This figure was generated using BioRender software version 04
